Relations of Homo sapiens CYB5A in Comparative Toxicogenomics Database, through Pathway Commons
Pathway Commons computed the links between genes from records about chemicals. Many just mean that two genes share a chemical or a treatment in the cited papers.

CYB5A controls consumption of Sudan I [PMID 17159775, 19358889]; alfentanil [PMID 15557344]; chlorzoxazone [PMID 15728263]; halothane [PMID 3689822]; hydroxylamine [PMID 21447608].
CYB5A has its expression controlled by ESR2 [PMID 20884965]; FGF2 [PMID 37664457]; INS [PMID 28628672]; NOG [PMID 27188386]; PON1 [PMID 21673326]; PPARA [PMID 19710929]; TGFB1 [PMID 30165855].
CYB5A is affected by 17beta-estradiol [PMID 20660070, 30165855]; 2,3,7,8-tetrachlorodibenzodioxine [PMID 11489354, 16443690, 16714409, 18495758, 18796159, 20106945 and 4 more]; 2-methylcholine [PMID 21179406]; 3-isobutyl-1-methyl-7H-xanthine [PMID 28628672]; 4,4'-sulfonyldiphenol [PMID 34186270]; Arsenic [PMID 32525701]; Bisphenol B [PMID 34186270]; Lactic Acid [PMID 30851411]; Malotilate [PMID 3689822]; N(alpha)-methyl-L-tryptophan [PMID 31054353]; N,N-diethyl-m-toluamide [PMID 27091632]; Rosiglitazone [PMID 19556978]; acrylamide [PMID 32763439]; aflatoxin B1 [PMID 22100608, 27153756]; benzo[a]pyrene [PMID 32234424]; benzo[a]pyrene diol epoxide I [PMID 20382639]; benzo[b]fluoranthene [PMID 16269432]; bisphenol A [PMID 20678512, 25181051, 30248606, 30903817, 37567409]; bisphenol F [PMID 34186270]; carbamazepine [PMID 17112801]; cetrorelix [PMID 18160741]; cisplatin [PMID 27594783]; copper(II) sulfate [PMID 19549813]; cyclosporin A [PMID 20106945, 25562108]; cytarabine [PMID 21198554].
CYB5A is affected by dexamethasone [PMID 22733784, 25047013, 28628672]; dibenz[a,h]anthracene [PMID 16269432]; dorsomorphin [PMID 27188386]; doxorubicin [PMID 29803840]; fipronil [PMID 23962444, 27091632]; genistein [PMID 20884965]; glycidyl methacrylate [PMID 36641056]; hydrogen peroxide [PMID 20044591]; indometacin [PMID 28628672]; isotretinoin [PMID 20436886]; ivermectin [PMID 32959892]; mercury dibromide [PMID 26272509, 27188386]; methylmercury chloride [PMID 23179753, 27188386]; paracetamol [PMID 25704631, 29067470, 33387578]; perfluorooctanoic acid [PMID 26879310]; phenobarbital [PMID 19084549]; phenylmercury acetate [PMID 26272509, 27188386]; pirinixic acid [PMID 19710929]; progesterone [PMID 20660070]; quercetin [PMID 21632981]; sodium arsenite [PMID 34032870]; sunitinib [PMID 31533062]; temozolomide [PMID 31758290]; testosterone enanthate [PMID 18160741]; thapsigargin [PMID 22378314].
CYB5A is affected by trichostatin A [PMID 24935251, 26272509, 27188386]; tunicamycin [PMID 22378314]; urethane [PMID 28818685]; valproic acid [PMID 17292431, 23179753, 23665938, 24383497, 24935251, 25979313 and 3 more].